Curated chemical-gene interactions, Comparative Toxicogenomics Database
Organism: Oryctolagus cuniculus

Effects on cell and tissue processes:
- the compound results in increased vasoconstriction, in Aorta (PMID 2575885)
- the compound results in increased vasoconstriction, in Pulmonary Artery (PMID 2575885)
- the compound results in increased vasoconstriction, in Saphenous Vein (PMID 2575885)

Compound: Rilmenidine (MeSH D000077769)
